KLF1 (Kruppel-like factor 1 (erythroid))
Signalling relations curated in SPIKE. Organism: Homo sapiens.

- Interacts with: UBC (IP) [PMID 16579989]